Cux1: innate immunity interactions
Curated in InnateDB. Organism: Mus musculus.

Neurod2 interacts with Cux1 (physical association). chromatin immunoprecipitation assay, embryonic brain, PMID 26341353
Tet2 interacts with Cux1 (physical association). coimmunoprecipitation, dendritic cell, bone marrow, PMID 26287468